Category: KHS subfamily
Organism: Homo sapiens
Source: scConnect, family

Members (4):
MAP4K1, MAP4K2, MAP4K3, MAP4K5